Reaction: 1,2-Diacyl-sn-glycerol (1-hexadecanoyl,2-(9Z)-octadecenoyl, 16:0/18:1(9Z)) (MNXM145574) + ATP (MNXM3) = ADP (MNXM40333) + 1-Hexadecanoyl-2-(9Z-octadecenoyl)-sn-glycero-3-phosphate (MNXM739326)
Not balanced or not checked.
Compounds:
- 1,2-Diacyl-sn-glycerol (1-hexadecanoyl,2-(9Z)-octadecenoyl, 16:0/18:1(9Z)) (MNXM145574; biggM:12dgr1601819Z)
- ATP (MNXM3; chebi:30616), C10H12N5O13P3, charge -4, SMILES NC1=NC=NC2=C1N=CN2[C@@H]1O[C@H](COP(=O)([O-])OP(=O)([O-])OP(=O)([O-])[O-])[C@@H](O)[C@H]1O
- ADP (MNXM40333; chebi:456216), C10H12N5O10P2, charge -3, SMILES NC1=NC=NC2=C1N=CN2[C@@H]1O[C@H](COP(=O)([O-])OP(=O)([O-])[O-])[C@@H](O)[C@H]1O
- 1-Hexadecanoyl-2-(9Z-octadecenoyl)-sn-glycero-3-phosphate (MNXM739326; keggC:C13889), C37H71O8P, charge 0, SMILES CCCCCCCC/C=C\CCCCCCCC(=O)OC(COC(=O)CCCCCCCCCCCCCCC)COP(=O)(O)O

The same reaction in each source database:
- ModelSEED: ATP + 1,2-Diacyl-sn-glycerol (1-hexadecanoyl,2-(9Z)-octadecenoyl, 16:0/18:1(9Z)) = ADP + H+ + 1-Hexadecanoyl-2-(9Z-octadecenoyl)-sn-glycero-3-phosphate

Names: diacylglycerol kinase (16:0/18:1(9Z)); R_DAGK1601819Z; diacylglycerol kinase (16:0/18:1(9Z)), chloroplast; R_DAGK1601819Zh

Source identifiers: ModelSEED rxn34877, ModelSEED rxn34878
MetaNetX MNXR180751
